Relations of Homo sapiens L-aspartate(1-) in Recon X, through Pathway Commons
The pairs below are inferred automatically from reactions and complexes. Any citations are for those, not for the pair itself.

L-aspartate(1-) is produced from Apotransferrin [PMID 17466261]; L-asparagine [PMID 4311065, 4894450, 11984834]; L-glutamate(1-) [PMID 2225456, 2241899, 4052435, 6930651, 26902786, 31422819]; N-acetyl-L-aspartate(2-) [PMID 8252036]; N-carbamoyl-L-aspartate(2-) [PMID 2565865, 8619816]; Oxaloacetate [PMID 2225456, 6930651, 12660328, 15849464]; Prothrombin [PMID 17466261]; SAICAR(4-); apo-[acyl-carrier protein] [PMID 17466261]; erythro-4-hydroxy-L-glutamate(1-) [PMID 12660328, 15849464].
L-aspartate(1-) is used to produce (N(omega)-L-arginino)succinate(1-) [PMID 518841, 17496144, 18263583, 18323623, 19006241]; Apotransferrin [PMID 911815, 10049700, 10574970, 11389679, 11557028, 11564694 and 4 more]; L-asparagine [PMID 2564390, 2886907]; L-glutamate(1-) [PMID 2225456, 2241899, 2564390, 2886907, 4052435, 6930651 and 1 more]; N(6)-(1,2-dicarboxylatoethyl)-AMP(4-) [PMID 1592113, 15786719]; N-acetyl-L-aspartate(2-) [PMID 11279290]; N-carbamoyl-L-aspartate(2-) [PMID 2565865, 2995985, 4684686, 8619816]; Oxaloacetate [PMID 2225456, 6930651]; Prothrombin [PMID 911815, 10049700, 10574970, 11389679, 11557028, 11564694 and 4 more]; SAICAR(4-) [PMID 2183217, 17224163, 18388293]; adenosine 5'-monophosphate [PMID 911815, 1874447, 1998498, 2176490, 2564390, 2785919 and 25 more]; apo-[acyl-carrier protein] [PMID 911815, 10049700, 10574970, 11389679, 11557028, 11564694 and 4 more]; beta-alanine; coenzyme A(4-) [PMID 11279290, 19807691, 24155240, 27045997]; thioredoxin dithiol [PMID 1874447, 1998498, 2176490, 2785919, 3170595, 10591208 and 8 more].
L-aspartate(1-) reacts with 2-oxoglutarate(2-) [PMID 2225456, 2241899, 4052435, 6930651, 30365304]; 5-amino-1-(5-phosphonato-D-ribosyl)imidazole-4-carboxylate; IMP(2-) [PMID 1592113, 15786719]; L-alanine [PMID 911815, 1874447, 1998498, 2176490, 2785919, 3170595 and 23 more]; L-argininium(1+) [PMID 911815, 8602861, 8661012, 10049700, 10395894, 10574970 and 15 more]; L-asparagine [PMID 911815, 1874447, 1998498, 2176490, 2785919, 3170595 and 23 more]; L-citrulline; L-cysteine [PMID 911815, 1874447, 1998498, 2176490, 2785919, 3170595 and 23 more]; L-glutamate(1-) [PMID 911815, 1874447, 1998498, 2176490, 2785919, 3170595 and 23 more]; L-glutamine [PMID 911815, 1874447, 1998498, 2176490, 2564390, 2785919 and 25 more]; L-histidine [PMID 911815, 1874447, 1998498, 2176490, 2785919, 3170595 and 23 more]; L-isoleucine [PMID 911815, 1874447, 1998498, 2176490, 2785919, 3170595 and 23 more]; L-leucine [PMID 911815, 1874447, 1998498, 2176490, 2785919, 3170595 and 23 more]; L-lysinium(1+) [PMID 911815, 1874447, 1998498, 2176490, 2785919, 3170595 and 23 more]; L-methionine [PMID 911815, 1874447, 1998498, 2176490, 2785919, 3170595 and 23 more]; L-phenylalanine [PMID 911815, 1874447, 1998498, 2176490, 2785919, 3170595 and 23 more]; L-proline [PMID 911815, 1874447, 1998498, 2176490, 2785919, 3170595 and 23 more]; L-serine [PMID 911815, 1874447, 1998498, 2176490, 2785919, 3170595 and 23 more]; L-threonine [PMID 911815, 1874447, 1998498, 2176490, 2785919, 3170595 and 23 more]; L-tryptophan [PMID 911815, 1874447, 1998498, 2176490, 2785919, 3170595 and 23 more]; L-tyrosine [PMID 911815, 1874447, 1998498, 2176490, 2785919, 3170595 and 23 more]; L-valine [PMID 911815, 1874447, 1998498, 2176490, 2785919, 3170595 and 23 more]; acetyl-CoA(4-) [PMID 11279290, 19807691, 24155240, 27045997]; carbamoyl phosphate(2-) [PMID 2565865, 2995985, 4684686, 8619816]; glycine [PMID 911815, 1874447, 1998498, 2176490, 2785919, 3170595 and 23 more].